Relations of Homo sapiens ZNF471 in Comparative Toxicogenomics Database, through Pathway Commons

ZNF471 is affected by aflatoxin B1 [PMID 27153756]; all-trans-retinoic acid [PMID 23724009]; arsenite(3-) [PMID 23974009]; benzo[a]pyrene [PMID 27901495]; bisphenol A [PMID 29275510]; crocidolite asbestos [PMID 29523930]; doxorubicin [PMID 29803840]; nickel atom [PMID 24768652].